MNXR168156: reaction in the MetaNetX namespace

Reaction: 1,2-di-(9Z-octadecenoyl)-sn-glycero-3-phospho-(1'-sn-glycerol) (MNXM73867) + phosphate (MNXM9) = 1,2-di-(9Z-octadecenoyl)-sn-glycero-3-phospho-(1'-sn-glycerol-3'-phosphate) (MNXM74783) + H2O (WATER)
Mass and charge balanced.
Compounds:
- 1,2-di-(9Z-octadecenoyl)-sn-glycero-3-phospho-(1'-sn-glycerol) (MNXM73867; chebi:75163), C42H78O10P, charge -1, SMILES CCCCCCCC/C=C\CCCCCCCC(=O)OC[C@H](COP(=O)([O-])OC[C@@H](O)CO)OC(=O)CCCCCCC/C=C\CCCCCCCC
- phosphate (MNXM9; chebi:43474), HO4P, charge -2, SMILES [H]OP(=O)([O-])[O-]
- 1,2-di-(9Z-octadecenoyl)-sn-glycero-3-phospho-(1'-sn-glycerol-3'-phosphate) (MNXM74783; chebi:78907), C42H77O13P2, charge -3, SMILES CCCCCCCC/C=C\CCCCCCCC(=O)OC[C@H](COP(=O)([O-])OC[C@@H](O)COP(=O)([O-])[O-])OC(=O)CCCCCCC/C=C\CCCCCCCC
- H2O (WATER; mnx:WATER), H2O, charge 0, SMILES [H]O[H]

The same reaction in each source database:
- Rhea 42304: 1,2-di-(9Z-octadecenoyl)-sn-glycero-3-phospho-(1'-sn-glycerol-3'-phosphate) + H2O = 1,2-di-(9Z-octadecenoyl)-sn-glycero-3-phospho-(1'-sn-glycerol) + phosphate
